MNXR204635: reaction in the MetaNetX namespace

Reaction: Donepezil Metabolite M14 [side 1] + H(+) [side 1] + ADP [side 1] + phosphate [side 1] = Donepezil Metabolite M14 [side 2] + ATP [side 1] + H2O [side 1]
Mass and charge balanced. Transport between compartments.
Compounds:
- Donepezil Metabolite M14 (MNXM1560600; vmhM:dnpz_m14), C28H33NO9, charge 0, SMILES O=C1C2=CC(O)=C(O[C@@H]3O[C@H](C(=O)O)[C@@H](O)[C@H](O)[C@H]3O)C=C2CC1CC1CCN(CC2=CC=CC=C2)CC1
- H(+) (MNXM1; mnx:PROTON), H, charge 1, SMILES [H+]
- ADP (MNXM40333; chebi:456216), C10H12N5O10P2, charge -3, SMILES NC1=NC=NC2=C1N=CN2[C@@H]1O[C@H](COP(=O)([O-])OP(=O)([O-])[O-])[C@@H](O)[C@H]1O
- phosphate (MNXM9; chebi:43474), HO4P, charge -2, SMILES [H]OP(=O)([O-])[O-]
- ATP (MNXM3; chebi:30616), C10H12N5O13P3, charge -4, SMILES NC1=NC=NC2=C1N=CN2[C@@H]1O[C@H](COP(=O)([O-])OP(=O)([O-])OP(=O)([O-])[O-])[C@@H](O)[C@H]1O
- H2O (WATER; mnx:WATER), H2O, charge 0, SMILES [H]O[H]

The same reaction in each source database:
- VMH DNPZ_M14abc: Water [cytosol] + ATP [cytosol] + Donepezil Metabolite M14 [extracellular] => h [cytosol] + ADP [cytosol] + hydrogenphosphate [cytosol] + Donepezil Metabolite M14 [cytosol]
